Pathway figure: Scheme outlining the novel role of Nogo-A in controlling neuronal survival in the ischemic brain
Paper: Role of Nogo-A in neuronal survival in the reperfused ischemic brain. Ertugrul Kilic, et al. J Cereb Blood Flow Metab. 2010 May;30(5):969-984. PMC2949191, F6
Possible Homo sapiens genes, matched automatically to the figure's text: RHOA, ROCK2, PTEN

Caption: Scheme outlining the novel role of Nogo-A in controlling neuronal survival in the ischemic brain. When Nogo-A signaling pathway is active, through the putative receptor and/or directly through its N-terminal inhibitory region (NiG) (as shown in A), the small GTPase RhoA is active, whereas the Rho GTPases members Rac1 and RhoB are inactive. As a consequence of Rac1 inactivation, the p38/MAPK and SAPK/JNK1/2 pathways are inhibited, and PTEN activity is controlled and maintained low by increasing its phosphorylation via Rock2, and the PI3K/Akt and ERK1/2 pathways are active, thus enhancing p53 degradation and promoting neuronal survival. Nogo-A signaling inhibition, on the other hand (as shown in B), deactivates RhoA, at the same time overactivates Rac1 and RhoB, the former of which mediates the activation of the p38/MAPK and SAPK/JNK1/2 stress response via direct interaction. Deactivation of RhoA, as a consequence of Nogo-A inhibition, inactivates its direct downstream effector Rock2, therefore the latter looses PTEN phosphorylation control, whereby the PTEN phosphatase is activated, which in turn deactivates PI3K/Akt and ERK1/2 pathways and induces death signaling by stabilizing p53. Black complete lines were used for direct signaling pathways, and black dashed lines were used for indirect signaling pathways.
